Renin–angiotensin system
Crosstalk between the renin–angiotensin, complement and kallikrein–kinin systems in inflammation. Zivile Bekassy, et al. Nat Rev Immunol. 2021 Nov 10 ;22(7):411-428. PMC8579187, F1

a | The renin–angiotensin system (RAS) is initiated by renin, which is secreted by the juxtaglomerular cells of the afferent renal arterioles in response to decreased perfusion, in response to low sodium levels, upon β1-adrenergic receptor stimulation or upon stimulation by nitric oxide (NO) or prostaglandin,. The renin precursor prorenin and renin both bind to prorenin receptor (PRR). In the circulation, renin cleaves angiotensinogen into angiotensin I (Ang I). Prorenin can also cleave angiotensinogen into Ang I, to a certain extent, when bound to PRR. Ang I can also be generated through the cleavage of Ang 1–12 by angiotensin-converting enzyme (ACE) or by chymase in cardiac tissue. The ensuing proteolytic cascade can be divided into the canonical and non-canonical pathways. The canonical pathway is initiated when ACE, or chymase in the heart, cleaves Ang I into Ang II. Binding of Ang II or its cleavage products Ang III or Ang A to the G-protein-coupled receptor Ang II receptor type 1 (AT1R) leads to vasoconstriction, an increase in blood pressure and other effects,. The non-canonical pathway is initiated by Ang I cleavage by ACE2 to Ang 1–9, which is further cleaved into Ang 1–7 (mainly by ACE). In the non-canonical pathway, binding of Ang II, Ang III, Ang 1–9, Ang 1–7 and Ang A to AT2R counteracts effects mediated by AT1R. Ang IV (generated from Ang III when cleaved by aminopeptidase N (APN)) is involved in both the canonical pathway and the non-canonical pathway and binds to angiotensin 4 receptor (AT4R), also known as insulin-regulated aminopeptidase (IRAP). Binding of Ang IV to AT4R has antiapoptotic and both pro-inflammatory and anti-inflammatory effects, as it regulates responses by competitive inhibition of the enzyme/receptor,,. Ang 1–7 binds to the receptors MAS and MAS-related G-protein-coupled receptor (MRGD), and alamandine, which is generated from Ang A or Ang 1–7, also binds to MRGD. Both Ang 1–7 and alamandine have antihypertensive, anti-inflammatory and antifibrotic effects. The non-canonical and canonical RAS pathways can counterbalance each other,–. For example, Ang II binds to both AT2R (non-canonical pathway) and AT1R (canonical pathway) but exerts a more robust effect on AT1R,. AT2R can, however, be upregulated during pathological conditions. Effectors are depicted in circles and the enzymes catalysing their cleavage are listed next to blue arrows. Effectors that predominantly participate in the canonical pathway are coloured pink and those that predominantly participate in the non-canonical pathway are coloured blue. Effectors that participate in both pathways are coloured in both pink and blue, with the predominant colour indicating the more prominent pathway. Black arrows indicate which molecule binds to which receptor, with dashed lines depicting weak receptor binding. b | Amino acid sequences of angiotensin peptides. The cleavage sites of ACE and renin are indicated by blue arrows. AD, aspartate decarboxylase; ADH, antidiuretic hormone; APA, aminopeptidase A; NEP, neprilysin; PEP, prolylendopeptidase; PRCP, prolylcarboxypeptidase; THOP, thimet oligopeptidase.

Automatic matches of the figure's words to Homo sapiens gene names (unchecked): ACE, ACE2, PRCP
